Total and Mitochondrial Transcriptomic and Proteomic Insights into Regulation of Bioenergetic Processes for Shoot Fast-Growth Initiation in Moso Bamboo
Total and Mitochondrial Transcriptomic and Proteomic Insights into Regulation of Bioenergetic Processes for Shoot Fast-Growth Initiation in Moso Bamboo. Xiaojing Wang, et al. Cells. 2022 Apr;11(7):1240. PMC8997719, F6

Energy metabolic mechanism for fast-growth initiation in Moso bamboo shoots. The red letters represent upregulated genes and the green letters indicate downregulated genes. Abbreviations: EMP, glycolysis; PPP, pentose phosphate pathway; OXPHOS, oxidative phosphorylation; TCA, tricarboxylic acid; NADH, reduced nicotinamide adenine dinucleotide; FADH2, reduced flavin adenine dinucleotide; ATP, adenosine triphosphate; NADPH, reduced nicotinamide adenine dinucleotide phosphate; GTP, guanosine triphosphate; ADP, adenosine diphosphate; Pi, phosphate group; G, glucose; HK, hexokinase; GPI, glucose−6−phosphate isomerase; PFK, phosphofructkinase; ALDO, fructose-bisphosphate aldolase; PGK, phosphoglycerate kinase; GAPDH, glyceraldehyde phosphate dehydrogenase; ENO, enolase; PGAM, phosphoglycerate mutase; PK, pyruvate kinase; G6P, glucose−6−phosphate; F6P, fructose−6−phosphate; FBP, fructose−1,6−bisphosphatase; GAP, fructose-bisphosphate aldolase; 1,3−BPG, 1,3−bisphosphoglycerate; 2−PG, 2−phosphoglycerate; 3−PG, 3−phosphoglycerate; PEP, phosphoenolpyruvate; PA, pyruvic acid; PDC, pyruvate decarboxylase; aceE, pyruvate dehydrogenase E1 component; DLAT, pyruvate dehydrogenase E2 component; CS, citrate synthase; CA, citric acid; α-KG, α-ketoglutarate; SCS, succinyl-CoA synthetase; OGDH, oxoglutarate dehydrogenase; fum, fumarase; Mal, malate; MDH, malate dehydrogenase; OAA, oxaloacetic acid; Complex I, NADH dehydrogenase; Complex II, succinate dehydrogenase; Complex III, cytochrome reductase; Complex IV, cytochrome oxidase; Complex V, ATP synthase; CoQ, coenzyme-Q; Cyt c, cytochrome c; AOX, alternate oxidase; UCP, uncoupled protein; H+, proton; O2, oxygen; H2O, water.

Text mining of the figure suggests these Homo sapiens genes: GAPDH, GPI, MAL, CS, PDC, DLAT, OGDH
